Reaction: decanoate (MNXM1043) + NADP(+) (MNXM5) + H2O (WATER) = H(+) (MNXM1) + 10-hydroxydecanoate (MNXM3785) + NADPH (MNXM738702)
Mass and charge balanced.
Compounds:
- decanoate (MNXM1043; chebi:27689), C10H19O2, charge -1, SMILES CCCCCCCCCC(=O)[O-]
- NADP(+) (MNXM5; chebi:58349), C21H25N7O17P3, charge -3, SMILES NC(=O)C1=CC=C[N+]([C@@H]2O[C@H](COP(=O)([O-])OP(=O)([O-])OC[C@H]3O[C@@H](N4C=NC5=C4N=CN=C5N)[C@H](OP(=O)([O-])[O-])[C@@H]3O)[C@@H](O)[C@H]2O)=C1
- H2O (WATER; mnx:WATER), H2O, charge 0, SMILES [H]O[H]
- H(+) (MNXM1; mnx:PROTON), H, charge 1, SMILES [H+]
- 10-hydroxydecanoate (MNXM3785; chebi:11305), C10H19O3, charge -1, SMILES O=C([O-])CCCCCCCCCO
- NADPH (MNXM738702; chebi:57783), C21H26N7O17P3, charge -4, SMILES NC(=O)C1=CN([C@@H]2O[C@H](COP(=O)([O-])OP(=O)([O-])OC[C@H]3O[C@@H](N4C=NC5=C4N=CN=C5N)[C@H](OP(=O)([O-])[O-])[C@@H]3O)[C@@H](O)[C@H]2O)C=CC1

The same reaction in each source database:
- ModelSEED: H2O + NADP + Decanoate = NADPH + H+ + 10-Hydroxydecanoate

Names: RXN-11325.c

Source identifiers: ModelSEED rxn21637
MetaNetX MNXR175985
